Protein complexes predicted from mass spectrometry experiments, hu.MAP 3.0, confidence level 1 of 6 (1 is the highest)
Organism: Homo sapiens
Each line gives the genes, then the name.

POU2F2, FAAP20 -> Complex 05160.1
ACO1, CDA -> Complex 05161.1
PIR, STX11, WRNIP1, PDZRN3 -> Complex 05162.1
HSPA12A, AKAP12, HSPA12B -> Complex 05163.1
WDR27, ADAM18 -> Complex 05164.1
ALKBH5, CCDC9B, C19orf47, RBM33, THOC1, RBM27 -> Complex 05165.1
HDGF, EGFL6 -> Complex 05166.1
IFITM1, PTPRA, PTPRE, CYB561, FIBCD1, ASNSD1, SELENOK -> Complex 05167.1
NME4, NME1, NME2 -> Complex 05168.1
KIF24, CEP97 -> Complex 05169.1
PCDHGA8, PCDHGA5 -> Complex 05170.1
TGFBR2, FMN2 -> Complex 05171.1
TRAF5, HOMER1 -> Complex 05172.1
A0A0A0MRK1, ZNF624 -> Complex 05173.1
ERCC2, ERCC3, GTF2H1, CDK7, CCNH, MNAT1, GTF2H2, GTF2H3, Q6P1K8, GTF2H5, GTF2H4 -> Complex 05174.1
USP27X, USP51 -> Complex 05175.1
IFT43, ZKSCAN5 -> Complex 05176.1
TEX9, CCDC112, CCDC148 -> Complex 05177.1
ADSS2, ADSS1 -> Complex 05178.1
VEGFA, FLT1, GBGT1 -> Complex 05179.1
SMAD9, ZFYVE9, SMAD3, SMAD2 -> Complex 05180.1
TNP2, FAF1 -> Complex 05181.1
PPFIA3, FECH, PPP4C, PPP2CB, IGBP1, PPP2R5D, CCDC6, ANKLE2, PPP4R1, PRR14 -> Complex 05182.1
CPLX1, CPLX2, ANKRD13C, SCYL1 -> Complex 05183.1
ACOT7, UBXN7, ME2, SCARB2, PDCD4, IL27, FARSB, HPF1, WIF1 -> Complex 05184.1
EPM2AIP1, DHX40 -> Complex 05185.1
TSPAN1, TSPAN9 -> Complex 05186.1
SRP54, FAM133B, SPOUT1 -> Complex 05187.1
SIK2, SERTAD4, PPP2R2C -> Complex 05188.1
DHTKD1, PGLYRP3 -> Complex 05189.1
JAKMIP1, DCLRE1C -> Complex 05190.1
CPPED1, SEPSECS -> Complex 05191.1
PPRC1, PREX2 -> Complex 05192.1
TP73, TP63 -> Complex 05193.1
NSUN5, EXOSC1 -> Complex 05194.1
ALDH1A2, GAL, CA4, OR3A1, ANKRD33 -> Complex 05195.1
C22orf39, TMEM169, FICD -> Complex 05196.1
MDFI, UNK -> Complex 05197.1
DGKG, DGKH, ZC2HC1A -> Complex 05198.1
CHMP4C, BCS1L -> Complex 05199.1
